Caption: The porphyrin synthesis pathway in relation to COVID-19. The porphyrin synthesis pathway displaying COVID-19 binding the end product, hemoprotein, which binds non-enzymatically to porphyrin causing upregulation of heme production as a result of negative feedback due to a decrease in functional hemoprotein. This leads to increased free heme, decreased functional hemoprotein, and the release of toxic iron, resulting in tissue injury. Key: CoA = coenzyme A, ALA = delta-aminolevulinic acid, and HMB = hydroxymethylbilane.
Paper: Genetic Polymorphisms Complicate COVID-19 Therapy: Pivotal Role of HO-1 in Cytokine Storm. Eddie W. Fakhouri, et al. Antioxidants (Basel). 2020 Jul;9(7):636. PMC7402116, F4
Pathway figure: Porphyrin synthesis pathway in relation to COVID-19
